StAR-related lipid transfer protein 9
KEGG ortholog K16491
Symbol: STARD9, KIF16A

[Pathways]
Motor proteins (map04814)

[Functional classification]
KEGG Orthology (KO) > Brite Hierarchies > Protein families: genetic information processing > Chromosome and associated proteins
Chromosome and associated proteins > Eukaryotic type > Centrosome formation proteins > Centriole proteins
Chromosome and associated proteins > Eukaryotic type > Centrosome formation proteins > Spindle formation proteins

[Genes in model organisms]
Homo sapiens (human): STARD9
Mus musculus (house mouse): Stard9
Rattus norvegicus (rat): Stard9
Danio rerio (zebrafish): stard9

[References]
Torres JZ et al. The STARD9/Kif16a kinesin associates with mitotic microtubules and regulates spindle pole assembly. Cell 147:1309-23 (2011) PMID:22153075
